Pathway figure: Mount Sinai Clinical Pathway for the Diagnosis and Management of Hypercortisolism due to Ectopic ACTH Syndrome
Paper: The Mount Sinai Clinical Pathway for the Diagnosis and Management of Hypercortisolism due to Ectopic ACTH Syndrome. Eva L Alba, et al. J Endocr Soc. 2022 Jul 1;6(7):bvac073. PMC9155620, F1

Caption: Cortisol synthesis inhibitors and receptor blockers. Sites of inhibition are demarcated by “X,” color matched to the boxes below with the corresponding drug. Abbreviations17α-OH, 17α hydroxyprogesterone; 21-OH, 21-hydroxylase; 3β HSD, 3β-hydroxysteroid dehydrogenase; ACC, adrenal cortical carcinoma; CS, Cushing syndrome; CYP11B1, cytochrome P450 family 11 subfamily B member 1; CYP11B2, cytochrome P450 family 11 subfamily B member 2.
